Reaction: H2O + 3-Deoxy-D-manno-octulosonate 8-phosphate <-> Phosphate + 3-Deoxy-D-manno-octulosonate (SABIO-RK)
Pathways: Biosynthesis of nucleotide sugars; Lipopolysaccharide biosynthesis; Metabolic pathways
KEGG Reaction: R03350

Escherichia coli: 3-deoxy-manno-octulosonate-8-phosphatase (EC 3.1.3.45), kdsC (A0A140N5J7). Source: Escherichia coli YrbI is 3-deoxy-D-manno-octulosonate 8-phosphate phosphatase (PMID 12639950).
  - 3-Deoxy-D-manno-octulosonate 8-phosphate + H2O => 3-Deoxy-D-manno-octulosonate + Phosphate; cofactor Mg2+; rate law Michaelis-Menten; recombinant; pH 7, 37 °C; Vmax 0.008333 mol s^-1 g^-1, kcat 175 ± 7 s^-1, concentration(unknown compound) 2e-09 M, Km(3-Deoxy-D-manno-octulosonate 8-phosphate) 7.5e-05 ± 5e-06 M, concentration(Mg2+) 0.001 M
Escherichia coli: 3-deoxy-manno-octulosonate-8-phosphatase (EC 3.1.3.45), kdsC (A0A140N5J7). Source: Purification and characterization of specific 3-deoxy-D- manno-octulosonate 8-phosphate phosphatase from Escherichia coli B (PMID 6246070).
  - H2O + 3-Deoxy-D-manno-octulosonate 8-phosphate => Phosphate + 3-Deoxy-D-manno-octulosonate; pH 7, 35 °C; Vmax 0.0022 ± 0.0001667 mol s^-1 g^-1, Km(3-Deoxy-D-manno-octulosonate 8-phosphate) 0.00018 ± 2e-05 M
  - H2O + 3-Deoxy-D-manno-octulosonate 8-phosphate => Phosphate + 3-Deoxy-D-manno-octulosonate; activated by Mg2+; pH 7, 35 °C; concentration(Mg2+) 0.001 M, Km(3-Deoxy-D-manno-octulosonate 8-phosphate) 9.1e-05 ± 1e-05 M, Vmax 0.008 ± 0.0003333 mol s^-1 g^-1
  - 3-Deoxy-D-manno-octulosonate 8-phosphate + H2O => Phosphate + 3-Deoxy-D-manno-octulosonate; activated by Co2+; pH 7, 35 °C; concentration(Co2+) 0.001 M, Vmax 0.0085 ± 0.0003333 mol s^-1 g^-1, Km(3-Deoxy-D-manno-octulosonate 8-phosphate) 5.8e-05 ± 9e-06 M
  - H2O + 3-Deoxy-D-manno-octulosonate 8-phosphate => Phosphate + 3-Deoxy-D-manno-octulosonate; inhibited by Cl-
Escherichia coli: 3-deoxy-manno-octulosonate-8-phosphatase (EC 3.1.3.45), kdsC (P0ABZ4). Source: A simple assay for 3-deoxy-d-manno-octulosonate cytidylyltransferase and its use as a pathway screen (PMID 21669179).
  - H2O + 3-Deoxy-D-manno-octulosonate 8-phosphate => Phosphate + 3-Deoxy-D-manno-octulosonate; rate law Michaelis-Menten; recombinant; pH 10, 37 °C; kcat 22.2 ± 2.1 s^-1, Km(3-Deoxy-D-manno-octulosonate 8-phosphate) 0.00037 ± 1e-05 M, concentration(3-Deoxy-D-manno-octulosonate 8-phosphate) 0 to 0.002 M
  - H2O + 3-Deoxy-D-manno-octulosonate 8-phosphate => 3-Deoxy-D-manno-octulosonate + Phosphate; inhibited by Ethylenediaminetetraacetic acid